Text mining of the figure suggests these Homo sapiens genes: SRC, DDB1, CASP3

Caption: HBV-HCC pathways of top 10 upregulated miRNA. The top 10 upregulated miRNAs influence viral carcinogenesis primarily by modulating cell proliferation and apoptosis. This panel can modulate cell proliferation in MAPK pathways by targeting SRC/RAS/MAPK/CREB, as well as by targeting JAK/STAT3/5 in the JAK/STAT signaling pathway. This panel appears to be able to modulate apoptosis by targeting 14-3-3, CASP3 and p53, as well as P13K in the P13K/AKT pathway and NF-kB in NF-kB signaling (See Table 1 and the Discussion section for further verification of direct HCC role)
Paper: Serum microRNA Profiles and Pathways in Hepatitis B-Associated Hepatocellular Carcinoma: A South African Study. Kurt Sartorius, et al. Int J Mol Sci. 2024 Jan;25(2). PMC10815595, F2
Pathway figure: HBV-HCC pathways of top 10 upregulated miRNA
